# kduI to kduD operon

Organism: Bacillus subtilis 168
Source: SubtiWiki

Genes in order:
1. kduI (BSU_22130): 5-keto-4-deoxyuronate isomerase
2. kduD (BSU_22140): 2-dehydro-3-deoxy-D-gluconate 5-dehydrogenase

Repressed by: ccpA, kdgR
Sigma factor: sigA
